Organism: Homo sapiens

Regulation collected from pathway and interaction resources:
MASTL (Serine/threonine-protein kinase greatwall) activates [this gene product] [PhosphoSite, REACH, Reactome, SIGNOR, Sparser; PMID 21164014, 26653855, 26872783, 32085646, 33758202]
PRKACA (cAMP-dependent protein kinase catalytic subunit alpha) acts on [this gene product] [PhosphoSite; PMID 18973346, 32085646]
Signalling regulators without a cited paper, each acts on [this gene product]: PRKG1 [PhosphoSite]
AR (Androgen receptor) regulates transcription of [this gene product] [HTRIdb; PMID 20610535]
FOXP3 (Forkhead box protein P3) regulates transcription of [this gene product] [HTRIdb; PMID 20554955]
STAT6 (Signal transducer and activator of transcription 6) regulates transcription of [this gene product] [PAZAR; PMID 21828071]
Phosphorylation at Ser67 by MASTL [PhosphoSite, REACH, Reactome, SIGNOR, Sparser; PMID 21164014, 26653855, 26872783, 32085646, 33758202]
Phosphorylation at Ser109 by PRKACA [PhosphoSite]; PRKG1 [PhosphoSite]
Binding partners, no direction known: ARIH2 [HPRD, SPIKE; PMID 16169070]; ENO2 [HPRD, SPIKE; PMID 16169070]; KCTD15 [HPRD, SPIKE; PMID 16169070]; SNCA [BioGRID, HINT; PMID 17893145, 18973346]

Intercellular roles and location: intracellular
NetPath pathways: Epidermal growth factor receptor (EGFR)

Target: ENSA
Identifier: O43768
Protein name: Alpha-endosulfine